Curated lipid reactions of one Saccharomyces cerevisiae S288c enzyme (SwissLipids):

- S-adenosyl-L-methionine + 1,2-diacyl-sn-glycero-3-phosphoethanolamine => S-adenosyl-L-homocysteine + H+ + 1,2-diacyl-sn-glycero-3-phospho-N-methylethanolamine [RHEA:11165]
- 1,2-diacyl-sn-glycero-3-phospho-N-methylethanolamine + S-adenosyl-L-methionine => H+ + S-adenosyl-L-homocysteine + 1,2-diacyl-sn-glycero-3-phospho-N,N-dimethylethanolamine [RHEA:32736]
- S-adenosyl-L-methionine + 1,2-diacyl-sn-glycero-3-phospho-N,N-dimethylethanolamine => 1,2-diacyl-sn-glycero-3-phosphocholine + H+ + S-adenosyl-L-homocysteine [RHEA:32740]

Together, these records describe OPI3 (Phosphatidyl-N-methylethanolamine N-methyltransferase, P05375), Saccharomyces cerevisiae S288c.